# GguR regulon

Organism: Ralstonia solanacearum GMI1000
Source: RegPrecise 3
Regulator type: Transcription factor
Size: 6 genes in 2 operons
Method: comparative genomics reconstruction; positions are relative to the first gene's start codon

Regulated operons:
- gguR. Site: CAGTCGTCGTACAACAT at -90 (score 5.1). Genes: gguR (RS04109): Predicted D-glucarate or D-galactorate utilization regulator, GntR family.
- gudD-exuT-agl-omp-aldE. Site: ATGTTGTACGACGACTG at -26 (score 5.1). Genes: gudD (RSc1079): Glucarate dehydratase (EC 4.2.1.40); exuT (RSc1080): Hexuronate transporter, MFS family; agl (RS04106): Alpha-glucosidase (EC 3.2.1.20); omp (RS04105): Outer membrane porin protein 32 precursor; aldE (RS04104): Aldose 1-epimerase.

Biological process: Glucarate utilization; Galactarate utilization
Regulator family: GntR/Others
Regulator locus tag: RS04109
Regulog: GguR - Ralstonia
